Acyl-CoA dehydrogenase
Organism: Homo sapiens
Source: UniProt family, family

Members (11):
1. ACAD10, ACAD11, ACAD8, ACAD9, ACADL, ACADM, ACADS, ACADSB, ACADVL, GCDH, IVD